Organism: Homo sapiens
Assembly: Heterotrimer

Components:
SCN2B (Sodium channel regulatory subunit beta-2, UniProt O60939), 1 copy
SCN7A (Sodium channel protein type 7 subunit alpha, UniProt Q01118), 1 copy
SCN1B (Sodium channel regulatory subunit beta-1, UniProt Q07699), 1 copy

Reactome: R-HSA-443632
Evidence: biological system reconstruction evidence based on paralogy evidence used in manual assertion (ECO:0005546)
References: PMID 35301303, PMID 22992729, PMID 22473783

Complex: Nax cation channel complex, SCN1B-SCN2B variant
Complex Portal accession: CPX-8694
Also called: SCN6A:SCN1B:SCN2B

Ion channel that may be non-selective for monovalent cations, inhibited by extracellular calcium, and sensitive to classical NaV channel blockers, such as tetrodotoxin. May play a role as a Ca2+-modulated Na+ leak channel.

Properties: The heterotrimeric channel consists of a single pore-forming alpha subunit, a non-covalently linked beta1 or beta3 subunit, and a covalently disulfide-linked beta2 or beta4 subunit. The alpha-subunit has 24 transmembrane segments organized into four domains, each of which contains 6 segments (S1-S6).

Gene Ontology: cation channel complex (GO:0034703); regulation of membrane potential (GO:0042391); monoatomic cation channel activity (GO:0005261)